A lipid-related gene of Arabidopsis thaliana (LIPID MAPS Proteome Database).

EC Number: 3.1.4.4
Summary: phospholipase D (gamma)
Catalytic Activity: A phosphatidylcholine + H(2)O = choline + a phosphatidate.
Cofactor: Name=Ca(2+); Xref=ChEBI:CHEBI:29108; Note=Ca(2+). Requires micromolar level (PIP2-dependent).;
Enzyme Regulation: Inhibited by neomycin.
Function: Hydrolyzes glycerol-phospholipids at the terminal phosphodiesteric bond. Plays an important role in various cellular processes, including phytohormone action, vesicular trafficking, secretion, cytoskeletal arrangement, meiosis, tumor promotion, pathogenesis, membrane deterioration and senescence. Can use phosphatidylserine but prefers ethanolamine-containing lipids as substrates.
Induction: Activated by wounding, heavy metal, methyl salicylate, osmotic and salt stresses.
Similarity: Belongs to the phospholipase D family. C2-PLD subfamily. {ECO:0000305}.
Similarity: Contains 1 C2 domain. {ECO:0000255 PROSITE- ProRule:PRU00041}.
Similarity: Contains 2 PLD phosphodiesterase domains. {ECO:0000255 PROSITE-ProRule:PRU00153}.
Subcellular Location: Cytoplasm {ECO:0000269 PubMed:10198096}. Membrane {ECO:0000269 PubMed:10198096}; Peripheral membrane protein {ECO:0000269 PubMed:10198096}. Note=Found mainly associated with intracellular membranes but also with mitochondrial membranes, nuclei and clathrin-coated vesicles. Not found in chloroplast.
Tissue Specificity: Highly expressed in roots and flowers, moderately in stems, leaves and seedlings and low in siliques. Not detected in seeds.
KEGG pathways: Endocytosis; Ether lipid metabolism; Glycerophospholipid metabolism
Reactome pathways: Synthesis of PG
GO function: calcium ion binding (IEA); N-acylphosphatidylethanolamine-specific phospholipase D activity (IEA); phosphatidylinositol-4,5-bisphosphate binding (IDA); phospholipase D activity (IDA)
GO process: defense response to bacterium, incompatible interaction (IGI); embryo development ending in seed dormancy (IMP); lipid catabolic process (IEA); membrane lipid metabolic process (IMP); phosphatidylcholine metabolic process (IEA); response to aluminum ion (IMP); response to oxidative stress (IMP)
GO component: cytoplasm (IEA); plasma membrane (IDA)
Domains: C2 domain; Phospholipase D family; Phospholipase D, C-terminal; Phospholipase D, plant; Phospholipase D/Transphosphatidylase

Name of this entry: PLDGAMMA1, phospholipase D gamma 1 (Arabidopsis thaliana).